# L-ornithine Nalpha-acyltransferase
EC 2.3.2.30
Class: Transferases > Acyltransferases > Aminoacyltransferases
Systematic name: L-ornithine Nalpha-(3R)-3-hydroxy-acyltransferase
Also called: olsB (gene name)

[Reaction]
L-ornithine + a (3R)-3-hydroxyacyl-[acyl-carrier protein] = a lyso-ornithine lipid + a holo-[acyl-carrier protein]

[Reactions in KEGG]
L-Ornithine + (3R)-3-Hydroxyacyl-[acyl-carrier protein] <=> Lyso-ornithine lipid + Acyl-carrier protein (R11801)

[Substrates]
L-ornithine; (3R)-3-hydroxyacyl-[acyl-carrier protein]

[Products]
lyso-ornithine lipid; holo-[acyl-carrier protein]

[Comment]
The enzyme, found in bacteria, catalyses the first step in the biosynthesis of ornithine lipids.

[Orthologs]
L-ornithine Nalpha-acyltransferase (olsB, K22310)

[History]
EC 2.3.2.30 created 2017

[References]
Gao JL et al. Identification of a gene required for the formation of lyso-ornithine lipid, an intermediate in the biosynthesis of ornithine-containing lipids. Mol Microbiol 53:1757-70 (2004) PMID:15341653
Vences-Guzman MA et al. Agrobacteria lacking ornithine lipids induce more rapid tumour formation. Environ Microbiol 15:895-906 (2013) PMID:22958119
